# Tyrosine-protein kinase BTK (BTK, UniProt Q06187)

Organism: Homo sapiens
Cofactors: Zinc
EC: 2.7.10.2

## Function
Plays a crucial role in B-cell ontogeny. Transiently phosphorylates GTF2I on tyrosine residues in response to B-cell receptor cross-linking. Required for the formation of functional ARID3A DNA-binding complexes

## Reactions it takes part in
High affinity immunoglobulin epsilon receptor + Tyrosine-protein kinase Lyn => Tyrosine-protein kinase BTK + Tyrosine-protein kinase Fyn
Tyrosine-protein kinase BTK + Phosphatidylinositol-3,4,5-trisphosphate => 1-phosphatidylinositol 4,5-bisphosphate phosphodiesterase gamma-1 + Phosphatidylinositol-3,4,5-trisphosphate